A KEGG ortholog group

[Functional classification]
* KEGG Orthology (KO) > Brite Hierarchies > Protein families: genetic information processing > Membrane trafficking
* Membrane trafficking > Others > Rho GTPase associated proteins > Rho guanine nucleotide exchange factors (GEFs)

The ortholog described above: Rho guanine nucleotide exchange factor 19
KEGG ortholog K20691
Symbol: ARHGEF19, WGEF

[Genes in model organisms]
* Homo sapiens (human): ARHGEF19
* Mus musculus (house mouse): Arhgef19
* Rattus norvegicus (rat): Arhgef19
* Danio rerio (zebrafish): arhgef19

[Cross-references]
* GO: 0005085

[References]
* Wang Y et al. WGEF is a novel RhoGEF expressed in intestine, liver, heart, and kidney. Biochem Biophys Res Commun 324:1053-8 (2004) PMID:15485661
